Caption: Mechanisms behind physiological hemostasis and cancer-related thrombosis. The figure displays the pathophysiological mechanisms of hemostasis (left) and cancer-related thrombosis (right). During physiological hemostasis, the pronounced release of TF from damaged tissues makes the direct pathway of coagulation (yellow stream) the main driver of the process, culminating in the activation of the common pathway (blue arrow). Conversely, in cancer-related thrombosis, the indirect pathway (red stream) is more strongly activated due to the presence of long-term catheters and negative-rich molecules released from the damaged tissues, with additive effects on the physiological hemostatic process. The continuous activation of factor XI from FIIa ultimately leads to a continuous loop of activation and continuous generation of FIIa, also known as “thrombin burst”, with FXIa being the milestone of the loop. Abbreviations: FIIa, Thrombin; FVIIa, Activated factor VII; FXa, Activated factor X; FXIa, Activated factor XI; FXIIa, Activated factor XII; TF, Tissue factor
Paper: Management of cancer-associated venous thromboembolism: Perspectives on optimizing current therapeutics with a focus on factor XI inhibition. Massimiliano Camilli, et al. J Thromb Thrombolysis. 2025 Jul 29;58(8). PMC12740953, F3
Pathway figure: Mechanisms behind physiological hemostasis and cancer-related thrombosis
